Category: Pre-Eclampsia
Organism: Homo sapiens
Source: DisGeNet, disease

Members (16):
ACE, AGT, ANXA5, ARHGAP45, CORIN, CP, DDAH2, EDN1, EPHX1, FLT1, HMOX1, INHBA, NOS3, SCNN1A, SERPINE1, STOX1